# Nonadecanoic acid
KEGG compound C16535
Also called: Nonadecylic acid

Properties
- Formula: C19H38O2
- Exact mass: 298.2872
- Mol weight: 298.50

Classification
- Lipids > FA  Fatty acyls > FA01 Fatty Acids and Conjugates > FA0101 Straight chain fatty acids

Cross-references
- PubChem: 51090864
- ChEBI: 39246
- LIPIDMAPS: LMFA01010019
- PDB-CCD: EW8[PDBj]
- J-GLOBAL: J535E
